Organism: Pseudomonas aeruginosa PAO1
Location: Cytoplasmic
General function: regulation of transcription, DNA-templated, regulation of arginine catabolic process, regulation of arginine biosynthetic process
Specific function: sequence-specific DNA binding transcription factor activity, DNA binding

## Gene Ontology
Function: sequence-specific DNA binding transcription factor activity; DNA binding
Process: regulation of transcription, DNA-templated; regulation of arginine catabolic process; regulation of arginine biosynthetic process

Protein: transcriptional regulator ArgR (argR, PA0893)